Menaquinone 8 (cpd15500) in ModelSEED biochemistry

formula C51H72O2, charge 0, mass 716.0; SMILES CC(C)=CCC/C(C)=C/CC/C(C)=C/CC/C(C)=C/CC/C(C)=C/CC/C(C)=C/CC/C(C)=C/CC/C(C)=C/CC1=C(C)C(=O)c2ccccc2C1=O; InChIKey LXKDFTDVRVLXFY-WQWYCSGDSA-N

Synonyms: (all-E)-2-methyl-3-(3,7,11,15,19,23,27,31-octamethyl-2,6,10,14,18,22,26,30-dotriacontaoctaenyl)-1,4-naphthalenedione; 2-methyl-3-[(2E,6E,10E,14E,18E,22E,26E)-3,7,11,15,19,23,27,31-octamethyldotriaconta-2,6,10,14,18,22,26,30-octaen-1-yl]naphthalene-1,4-dione; MK 8; MK-8; MK8; menaquinone MK8; menaquinone-8; mql7

MetaCyc CPD-9728; ChEBI 44027; BiGG mqn8

Formed in:
- Iminoaspartate + Menaquinol 8 => L-Aspartate + Menaquinone 8 (rxn08167)
- 0.5 O2 [inside] + 2 H+ [inside] + Menaquinol 8 [inside] => H2O [inside] + 2 H+ [outside] + Menaquinone 8 [inside] (rxn08287)
- DMSO + Menaquinol 8 => H2O + Methyl sulfide + Menaquinone 8 (rxn08354)
- DMSO [inside] + Menaquinol 8 [outside] => H2O [inside] + Methyl sulfide [inside] + Menaquinone 8 [outside] (rxn08355)
- Fumarate + Menaquinol 8 => Succinate + Menaquinone 8 (rxn08527, EC 1.3.99.1)
- Glyoxalate + Menaquinol 8 => Glycolate + Menaquinone 8 (rxn08656)
- H+ [inside] + Nitrate [inside] + Menaquinol 8 [outside] => H2O [inside] + Nitrite [inside] + Menaquinone 8 [outside] (rxn09002, EC 1.7.99.4)
- H+ [outside] + Nitrate [inside] + Menaquinol 8 [inside] => H2O [inside] + Nitrite [inside] + Menaquinone 8 [inside] (rxn09003)
- H+ [inside] + Nitrite [inside] + 3 Menaquinol 8 [outside] => 2 H2O [inside] + NH3 [inside] + 3 Menaquinone 8 [outside] (rxn09019)
- 2 O2 + Menaquinol 8 <=> 2 H+ + 2 O2- + Menaquinone 8 (rxn09220)
- H+ + (CH3)3NO + Menaquinol 8 => H2O + (CH3)3N + Menaquinone 8 (rxn09313)
- H+ [inside] + (CH3)3NO [inside] + Menaquinol 8 [outside] => H2O [inside] + (CH3)3N [inside] + Menaquinone 8 [outside] (rxn09314)
- S-Adenosyl-L-methionine + 2-Demethylmenaquinone 8 <=> S-Adenosyl-homocysteine + H+ + Menaquinone 8 (rxn10094)
- H+ + Nitrite + 3 Menaquinol 8 => 2 H2O + NH3 + 3 Menaquinone 8 (rxn13648)
- Menaquinol 8 [inside] + Cytochrome-C-ox [inside] <=> 2 H+ [outside] + Menaquinone 8 [inside] + Cytochrome-C-red [inside] (rxn14414)
- Menaquinol 8 [inside] + Cytochrome-bd-ox [inside] <=> 2 H+ [outside] + Menaquinone 8 [inside] + Cytochrome-bd-red [inside] (rxn14420)
- Menaquinol 8 [inside] + Cytochrome-aa-ox [inside] <=> 2 H+ [outside] + Menaquinone 8 [inside] + Cytochrome-aa-red [inside] (rxn14423)
- Menaquinol 8 + Acceptor <=> Menaquinone 8 + Donor-H2 (rxn21443)
- H2S2O3 [inside] + Menaquinol 8 [outside] <=> H+ [inside] + Sulfite [inside] + H2S [inside] + Menaquinone 8 [outside] (rxn30529)
- Trithionate [outside] + Menaquinol 8 [inside] <=> Sulfite [outside] + H2S2O3 [outside] + Menaquinone 8 [inside] (rxn30531)
- Tetrathionate [outside] + Menaquinol 8 [inside] <=> 2 H2S2O3 [outside] + Menaquinone 8 [inside] (rxn30533)
- S-Adenosyl-L-methionine + H+ + 2dmmq7 <=> S-Adenosyl-homocysteine + Menaquinone 8 (rxn48572, EC 2.1.1.163)
- H+ + Nitrate + Menaquinol 8 => H2O + Nitrite + Menaquinone 8 (rxn49863)
- 3 H+ [inside] + Nitrate [inside] + Menaquinol 8 [inside] => H2O [inside] + 2 H+ [outside] + Nitrite [inside] + Menaquinone 8 [inside] (rxn49865)
- 2 H+ [outside] + Nitrite [outside] + 3 Menaquinol 8 [inside] => 2 H2O [outside] + NH3 [outside] + H+ [inside] + 3 Menaquinone 8 [inside] (rxn49871)
Consumed in:
- S-Dihydroorotate + Menaquinone 8 <=> Orotate + Menaquinol 8 (rxn08336, EC 1.3.3.1)
- 2 H+ [inside] + periplasmic protein disulfide isomerase I (reduced) [outside] + Menaquinone 8 [inside] <=> periplasmic protein disulfide isomerase I (oxidized) [outside] + Menaquinol 8 [inside] (rxn08367)
- Formate [outside] + 2 H+ [inside] + Menaquinone 8 [inside] <=> CO2 [inside] + H+ [outside] + Menaquinol 8 [inside] (rxn08466, EC 1.2.2.1)
- Glycerol-3-phosphate + Menaquinone 8 <=> Glycerone-phosphate + Menaquinol 8 (rxn08557, EC 1.1.99.5)
- 2 H+ [inside] + H2 [inside] + Menaquinone 8 [inside] => 2 H+ [outside] + Menaquinol 8 [inside] (rxn08735, EC 1.18.99.1)
- L-Lactate + Menaquinone 8 <=> Pyruvate + Menaquinol 8 (rxn08793, EC 1.1.2.3)
- L-Malate + Menaquinone 8 <=> Oxaloacetate + Menaquinol 8 (rxn08901, EC 1.1.99.16)
- NADH + H+ + Menaquinone 8 <=> NAD + Menaquinol 8 (rxn08971, EC 1.6.5.3)
- NADH [inside] + 4 H+ [inside] + Menaquinone 8 [inside] <=> NAD [inside] + 3 H+ [outside] + Menaquinol 8 [inside] (rxn08973, EC 1.6.5.3)
- NADPH + H+ + Menaquinone 8 <=> NADP + Menaquinol 8 (rxn08978, EC 1.6.99.6)
- Formate [inside] + 3 H+ [inside] + Menaquinone 8 [inside] <=> CO2 [inside] + 2 H+ [outside] + Menaquinol 8 [inside] (rxn10115, EC 1.2.2.1)
- NADH [inside] + 3 H+ [inside] + Menaquinone 8 [inside] <=> NAD [inside] + 2 H+ [outside] + Menaquinol 8 [inside] (rxn10123, EC 1.6.5.3)
- Formate [outside] + H+ [outside] + Menaquinone 8 [inside] <=> CO2 [inside] + Menaquinol 8 [inside] (rxn13640, EC 1.2.2.1)
- Formate [inside] + 2 H+ [outside] + Menaquinone 8 [outside] <=> CO2 [inside] + H+ [inside] + Menaquinol 8 [outside] (rxn30481)
- 2 S-Adenosyl-L-methionine + Menaquinone 8 + Reduced-flavodoxins <=> S-Adenosyl-homocysteine + L-Methionine + 5'-Deoxyadenosine + Oxidized-flavodoxins + 8-methylmenaquinone-8 (rxn46481)
- Formate + H+ + Menaquinone 8 <=> CO2 + Menaquinol 8 (rxn49854)
- NADH [inside] + 5 H+ [inside] + Menaquinone 8 [inside] <=> NAD [inside] + 4 H+ [outside] + Menaquinol 8 [inside] (rxn49859)
- ProtoporphyrinogenIX + 3 Menaquinone 8 <=> Protoporphyrin + 3 Menaquinol 8 (rxn49964)
- H2O + Selenite + Menaquinone 8 <=> Selenate + Menaquinol 8 (rxn50333)